Pathway figure: Lenalidomide regulates CNS autoimmunity by promoting M2 macrophages polarization
Paper: Lenalidomide regulates CNS autoimmunity by promoting M2 macrophages polarization. Qinjie Weng, et al. Cell Death Dis. 2018 Feb;9(2):251. PMC5833426, F7
Candidate Homo sapiens genes, from OCR of the figure and alias matching: IL10, MRC1, ARG1, STAT3

Caption: Lenalidomide is uptaken by macrophages and directly promotes macrophages M2 polarization by IL10-STAT3 signaling pathway. Specifically, lenalidomide effectively increases IL10 expression and subsequently phosphorylates STAT3 Tyr-705. Phosphorylated STAT3 translocated into the nucleus encoding M2 macrophages-related genes such as Arg1, Ym1, and CD206. Anti-inflammatory cytokines secreted by M2 macrophages can reduce the infiltration of peripherally generated autoreactive Th1 and Th17 cells into CNS, inhibit demyelination, and therefore prevent of EAE
